A human network variation map (an asterisk marks a variant)

Members:
* HGF-MET-RAS-ERK signaling pathway (N00216): HGF -> MET -> GRB2 -> SOS -> RAS -> RAF -> MEK -> ERK
* Mutation-activated MET to RAS-ERK signaling pathway (N00005): MET* -> GRB2 -> SOS -> RAS -> RAF -> MEK -> ERK -> CCND1
* HGF-MET-PI3K signaling pathway (N00043): HGF -> MET -> GAB1 -> PI3K -> PIP3 -> AKT -| BAD
* Mutation-activated MET to PI3K signaling pathway (N00044): MET* -> GAB1 -> PI3K -> PIP3 -> AKT -| BAD
* HIF-1 signaling pathway (N00079): HIF1A == ARNT => (SLC2A1,VEGFA,TGFB,PDGFB,TGFA)
* Mutation-inactivated VHL to HIF-1 signaling pathway (N00081): (VHL*+RBX1+ELOC+ELOB+CUL2) // HIF1A == ARNT => (SLC2A1,VEGFA,TGFB,PDGFB,TGFA)
* Loss of VHL to HIF-1 signaling pathway (N00080): (VHL*+RBX1+ELOC+ELOB+CUL2) // HIF1A == ARNT => (SLC2A1,VEGFA,TGFB,PDGFB,TGFA)
* PRCC-TFE3 fusion to transcriptional activation (N00127): PRCC-TFE3 => CDKN1A

Name of this map: Renal cell carcinoma
KEGG network variation map nt06264, Homo sapiens
Category: Disease view; Cancer

Diseases:
* Renal cell carcinoma (H00021)

Cross-references:
* PATH: hsa05211
